MetaCyc pathway: pyrimidine deoxyribonucleosides degradation

5 reactions in ModelSEED biochemistry, ordered through shared intermediates.

1. rxn01146 | thymidine:phosphate deoxy-alpha-D-ribosyltransferase | Phosphate + Thymidine <=> Thymine + deoxyribose-1-phosphate | EC 2.4.2.2, 2.4.2.4
2. rxn27328 | thymidine-orthophosphate deoxyribosyltransferase | Phosphate + Thymidine <=> Thymine + DEOXY-RIBOSE-1P | EC 2.4.2.4
3. rxn27423 | URA-PHOSPH-RXN.c | Phosphate + Deoxyuridine <=> Uracil + DEOXY-RIBOSE-1P | dG'0 -1.1 +/- 0.5 kcal/mol (eQuilibrator)
4. rxn01799 | deoxyuridine:orthophosphate 2-deoxy-D-ribosyltransferase | Phosphate + Deoxyuridine <=> Uracil + deoxyribose-1-phosphate | EC 2.4.2.1, 2.4.2.23, 2.4.2.3, 2.4.2.4; dG'0 -2.1 +/- 0.7 kcal/mol (eQuilibrator)
5. rxn01800 | Deoxycytidine aminohydrolase | H2O + H+ + Deoxycytidine => NH3 + Deoxyuridine | EC 3.5.4.14, 3.5.4.5; dG'0 -4.6 +/- 0.6 kcal/mol (eQuilibrator)

Classes: Pyrimidine Deoxyribonucleoside Degradation; Pyrimidine Nucleotide Degradation; Nucleoside and Nucleotide Degradation; Degradation/Utilization/Assimilation

Contained in: superpathway of pyrimidine deoxyribonucleosides degradation